Pathway figure: Sex hormones in lung cancer
Paper: Role of sex hormones in lung cancer. Nathalie Fuentes, et al. Exp Biol Med (Maywood). 2021 Oct;246(19):2098-2110. PMC8524770, F3
Possible Homo sapiens genes, matched automatically to the figure's text: TW, CXCL12, CXCR4

Caption: Estrogen/estrogen receptor signaling in lung carcinogenesis. Estrogen receptor β is expressed in cytoplasm, nucleus, mitochondria, and plasma membrane of lung cancer cells. ERβ activates the MAPK, cAMP, and AKT signaling mechanisms via the non-canonical (or non-genomic) pathway. Briefly, the E2/ER complexes translocate to the nucleus where they bind to estrogen response elements (ERE) to induce gene expression. Some of the genes regulated by ER and involved in lung cancer can promote apoptosis, metastasis, mitochondrial biogenesis, proliferation aromatase (ARO) mechanism, cell cycle progression (CXCL2), and angiogenesis (VEGF). (A color version of this figure is available in the online journal.)AKT: AKT serine/threonine kinase 1; cAMP: cellular levels of cyclic AMP; CREB: cAMP-response element binding protein; CXCL2: C-X-C chemokine ligand 2; CXCR4: C-X-C chemokine receptor type 4; E: estrogen; ERβ: estrogen receptor β; ERE: estrogen response elements; IKKs: IκB kinase; MAPK: mitogen-activated protein kinases; MEK: mitogen-activated protein kinase kinase; mERs: membrane estrogen receptors; NFκB: nuclear factor kappa-light-chain-enhancer of activated B cells; PI3K: phosphoinositide-3 kinase; PKA: protein kinase A; RAF: serine/threonine (S/T) kinase; RAS: guanine triphosphatase.
